Candidate Homo sapiens genes, from OCR of the figure and alias matching: AMH, SOX9, SF1, TRB, GATA4, SRY

Caption: Upregulation of AMH production in testicular Sertoli cells. Left: onset of AMH expression in early fetal life is independent of gonadotropins and depends on transcription factors SOX9, which triggers AMH expression, and SF1, GATA4, and WT1, which further increase AMH transcription by binding to specific response elements on the proximal AMH promoter. Right: increase of testicular AMH production in response to FSH, involving the FSH receptor-Gsα protein-adenylate cyclase (AC)-cyclic AMP (cAMP) pathway, which activates protein kinase A (PKA)-mediated induction of SOX9, SF1, NFκB, and AP2. These factors bind to their specific response elements on the AMH promoter. Reproduced with permission from ref. (). Copyright© 2011 the American Physiological Society and © 2020 MDText.com, Inc.
Paper: What Does AMH Tell Us in Pediatric Disorders of Sex Development?. Nathalie Josso, et al. Front Endocrinol (Lausanne). 2020;11:619. PMC7506080, F1
Pathway figure: Upregulation of AMH production in testicular Sertoli cells
